ZNHIT3 (zinc finger, HIT-type containing 3)
Signalling relations curated in SPIKE. Organism: Homo sapiens.

- Interacts with: HNF4A [PMID 11916906]